Reaction: 3 H(+) + benzoate + phosphate = benzoyl phosphate + H2O
Mass and charge balanced.
Compounds:
- H(+) (MNXM1; mnx:PROTON), H, charge 1, SMILES [H+]
- benzoate (MNXM217; chebi:16150), C7H5O2, charge -1, SMILES O=C([O-])C1=CC=CC=C1
- phosphate (MNXM9; chebi:43474), HO4P, charge -2, SMILES [H]OP(=O)([O-])[O-]
- benzoyl phosphate (MNXM43631; chebi:3038), C7H7O5P, charge 0, SMILES O=C(OP(=O)(O)O)C1=CC=CC=C1
- H2O (WATER; mnx:WATER), H2O, charge 0, SMILES [H]O[H]

The same reaction in each source database:
- KEGG: Benzoyl phosphate + H2O <=> Benzoate + Orthophosphate
- SABIO-RK: H2O + Benzoyl phosphate = Phosphate + Benzoate
- ModelSEED: H2O + Benzoyl phosphate = Phosphate + H+ + Benzoate

Names: benzoyl phosphate phosphohydrolase; Benzoyl phosphate phosphohydrolase; R01421; acylphosphatase
EC numbers: 3.6.1.7 (acylphosphatase)
Source identifiers: KEGG R01421, SABIO-RK 1608, ModelSEED rxn01034
MetaNetX MNXR106983
